Pathway figure: Participation of DNA damage-sensitive RNA1 in homologous recombination
Paper: The Role of Long Non Coding RNAs in the Repair of DNA Double Strand Breaks. Ali Dianatpour, et al. Int J Mol Cell Med. 2017 Winter;6(1):1-12. PMC5568187, F2
Automatic matches of the figure's words to Homo sapiens gene names (unchecked): ENG, BRCA1, RBBP8, GTF2F2, UIMC1

Caption: Participation of DNA damage-sensitive RNA1 in homologous recombination. DNA damage-sensitive RNA1 (DDSR1) is involved in regulation of homologous recombination (HR) pathway via its attachment to breast cancer 1 (BRCA1) and heterogeneous nuclear ribonucleoprotein U like 1 (hnRNPUL1) (2A). In the absence of DDSR1 (2B) cell proliferation, DNA damage response (DDR) signaling and DNA repair capacity by HR are defective. The latter has been shown by abnormal assembly of BRCA1 and ubiquitin interaction motif containing 1 (UIMC1 or RAP80) at double strand break (DSB) sites. DDSR1 cooperates with BRCA1 and heterogeneous nuclear ribonucleoprotein U like 1 (hnRNPUL1), an RNA- binding protein participating in DNA end excision. HR is started by a 5′–3′ degradation of one strand at both sides of the break, making stretches of single-stranded DNA (ssDNA) that is then coated by the ssDNA binding protein complex RPA. This process is called DNA-end resection (57). Ub: ubiquitination, CtIP: CtBP-interacting protein, MRN complex: Mre11, Rad50, Nbs1
